Increased, extracellular serotonin leads to Activation, 5-HT2A (Serotonin 2A)
Key event relationship 1531, AOP-Wiki
Upstream event: Increased, extracellular serotonin
Downstream event: Activation, 5-HT2A (Serotonin 2A)

Part of:
- SSRI (Selective serotonin reuptake inhibitor) to hypertension (AOP 226)